One subsystem of iEC042_1314, a genome-scale metabolic model of Escherichia coli 042: 26 reactions and 22 genes.

- 5-amino-1-(5-phospho-D-ribosyl)imidazole-4-carboxylate <-> 5-phosphoribosyl-5-carboxyaminoimidazole in the cytosol. Phosphoribosylaminoimidazole carboxylase (mutase rxn) (EC 5.4.99.18), encoded by purE [EC042_0566].
- ATP + L-Glutamine + H2O + UTP -> ADP + CTP + L-Glutamate + 2 H+ + Phosphate in the cytosol. CTP synthase (glutamine) (EC 6.3.4.2), encoded by pyrG [EC042_2979].
- (S)-Dihydroorotate + Ubiquinone-8 -> Orotate + Ubiquinol-8 in the cytosol. Dihydoorotic acid dehydrogenase (quinone8), encoded by pyrD [EC042_1029].
- Orotidine 5'-phosphate + Diphosphate <-> Orotate + 5-Phospho-alpha-D-ribose 1-diphosphate in the cytosol. Orotate phosphoribosyltransferase (EC 2.4.2.10), encoded by pyrE [EC042_3948].
- L-Glutamine + H2O + 5-Phospho-alpha-D-ribose 1-diphosphate -> L-Glutamate + Diphosphate + 5-Phospho-beta-D-ribosylamine in the cytosol. Glutamine phosphoribosyldiphosphate amidotransferase (EC 2.4.2.14), encoded by purF [EC042_2553].
- ATP + Glycine + 5-Phospho-beta-D-ribosylamine <-> ADP + N1-(5-Phospho-D-ribosyl)glycinamide + H+ + Phosphate in the cytosol. Phosphoribosylglycinamide synthase (EC 6.3.4.13), encoded by purD [EC042_4372].
- 10-Formyltetrahydrofolate + N1-(5-Phospho-D-ribosyl)glycinamide <-> N2-Formyl-N1-(5-phospho-D-ribosyl)glycinamide + H+ + 5,6,7,8-Tetrahydrofolate in the cytosol. Phosphoribosylglycinamide formyltransferase (EC 2.1.2.2), encoded by purN [EC042_2701].
- ATP + N2-Formyl-N1-(5-phospho-D-ribosyl)glycinamide + L-Glutamine + H2O -> ADP + 2-(Formamido)-N1-(5-phospho-D-ribosyl)acetamidine + L-Glutamate + H+ + Phosphate in the cytosol. Phosphoribosylformylglycinamidine synthase (EC 6.3.5.3), encoded by purL [EC042_2761].
- ATP + 2-(Formamido)-N1-(5-phospho-D-ribosyl)acetamidine -> ADP + 5-amino-1-(5-phospho-D-ribosyl)imidazole + 2 H+ + Phosphate in the cytosol. Phosphoribosylaminoimidazole synthase (EC 6.3.3.1), encoded by purM [EC042_2700].
- 5-amino-1-(5-phospho-D-ribosyl)imidazole + ATP + Bicarbonate -> 5-phosphoribosyl-5-carboxyaminoimidazole + ADP + H+ + Phosphate in the cytosol. Phosphoribosylaminoimidazole carboxylase (EC 6.3.4.18), encoded by purK [EC042_0565].
- 10-Formyltetrahydrofolate + 5-Amino-1-(5-Phospho-D-ribosyl)imidazole-4-carboxamide <-> 5-Formamido-1-(5-phospho-D-ribosyl)imidazole-4-carboxamide + 5,6,7,8-Tetrahydrofolate in the cytosol. Phosphoribosylaminoimidazolecarboxamide formyltransferase (EC 2.1.2.3), encoded by purH [EC042_4373].
- H2O + IMP <-> 5-Formamido-1-(5-phospho-D-ribosyl)imidazole-4-carboxamide in the cytosol. IMP cyclohydrolase (EC 2.1.2.3, 3.5.4.10), encoded by purH [EC042_4373].
- ATP + Formate + N1-(5-Phospho-D-ribosyl)glycinamide -> ADP + N2-Formyl-N1-(5-phospho-D-ribosyl)glycinamide + H+ + Phosphate in the cytosol. GAR transformylase-T (EC 2.1.2.-), encoded by purT [EC042_2016].
- (S)-Dihydroorotate + Menaquinone 8 -> Menaquinol 8 + Orotate in the cytosol. Dihydroorotic acid (menaquinone-8), encoded by pyrD [EC042_1029].
- (S)-Dihydroorotate + H2O <-> N-Carbamoyl-L-aspartate + H+ in the cytosol. Dihydroorotase (EC 3.5.2.3), encoded by pyrC [EC042_1129].
- L-Aspartate + Carbamoyl phosphate -> N-Carbamoyl-L-aspartate + H+ + Phosphate in the cytosol. Aspartate carbamoyltransferase (EC 2.1.3.2), encoded by (pyrI [EC042_4722] and pyrB [EC042_4723]) or pyrB [EC042_4723].
- H+ + Orotidine 5'-phosphate -> CO2 + UMP in the cytosol. Orotidine-5'-phosphate decarboxylase (EC 4.1.1.23), encoded by pyrF [EC042_1406].
- 5-amino-1-(5-phospho-D-ribosyl)imidazole-4-carboxylate + L-Aspartate + ATP -> (S)-2-[5-Amino-1-(5-phospho-D-ribosyl)imidazole-4-carboxamido]succinate + ADP + H+ + Phosphate in the cytosol. Phosphoribosylaminoimidazolesuccinocarboxamide synthase (EC 6.3.2.6), encoded by purC [EC042_2677].
- (S)-2-[5-Amino-1-(5-phospho-D-ribosyl)imidazole-4-carboxamido]succinate <-> 5-Amino-1-(5-Phospho-D-ribosyl)imidazole-4-carboxamide + Fumarate in the cytosol. Adenylosuccinate lyase (EC 4.3.2.2), encoded by purB [EC042_1202].
- N6-(1,2-Dicarboxyethyl)-AMP <-> AMP + Fumarate in the cytosol. Adenylsuccinate lyase (EC 4.3.2.2), encoded by purB [EC042_1202].
- (S)-Dihydroorotate + Fumarate -> Orotate + Succinate in the cytosol. Fumarate dependent DHORD (EC 1.3.98.1), no gene assigned.
- 5-amino-1-(5-phospho-D-ribosyl)imidazole-4-carboxylate + L-Aspartate + ATP <-> (S)-2-[5-Amino-1-(5-phospho-D-ribosyl)imidazole-4-carboxamido]succinate + ADP + H+ + Phosphate in the cytosol. Phosphoribosylaminoimidazolesuccinocarboxamide synthase (EC 6.3.2.6), encoded by purC [EC042_2677].
- L-Aspartate + GTP + IMP -> N6-(1,2-Dicarboxyethyl)-AMP + GDP + 2 H+ + Phosphate in the cytosol. Adenylosuccinate synthase (EC 6.3.4.4), encoded by purA [EC042_4650].
- GMP + 2 H+ + Nicotinamide adenine dinucleotide phosphate - reduced -> IMP + Nicotinamide adenine dinucleotide phosphate + Ammonium in the cytosol. GMP reductase (EC 1.7.1.7), encoded by guaC [EC042_0103].
- H2O + IMP + Nicotinamide adenine dinucleotide -> H+ + Nicotinamide adenine dinucleotide - reduced + Xanthosine 5'-phosphate in the cytosol. IMP dehydrogenase (EC 1.1.1.205), encoded by guaB [EC042_2709].
- ATP + L-Glutamine + H2O + Xanthosine 5'-phosphate -> AMP + L-Glutamate + GMP + 2 H+ + Diphosphate in the cytosol. GMP synthase (EC 6.3.5.2), encoded by guaA [EC042_2708].

Genes: purB, purA, purH, purK, purE, pyrG, pyrD, pyrC, pyrI, pyrB, purN, purT, purF, guaC, guaA, guaB, pyrF, pyrE, purD, purM, purC, purL

Subsystem: Purine and Pyrimidine Biosynthesis